Curated chemical-gene interactions, Comparative Toxicogenomics Database (part 2 of 3)
Organism: Rattus norvegicus

- [azoxystrobin co-treated with the compound co-treated with Chlorpyrifos co-treated with Glyphosate co-treated with imidacloprid co-treated with Thiabendazole] results in increased expression of GNPDA2 mRNA (PMID 33854195)
- [azoxystrobin co-treated with the compound co-treated with Chlorpyrifos co-treated with Glyphosate co-treated with imidacloprid co-treated with Thiabendazole] results in increased expression of GPRASP3 mRNA (PMID 33854195)
- [azoxystrobin co-treated with the compound co-treated with Chlorpyrifos co-treated with Glyphosate co-treated with imidacloprid co-treated with Thiabendazole] results in increased expression of GRAMD1A mRNA (PMID 33854195)
- [azoxystrobin co-treated with the compound co-treated with Chlorpyrifos co-treated with Glyphosate co-treated with imidacloprid co-treated with Thiabendazole] results in decreased methylation of GRIA1 gene (PMID 33854195)
- [azoxystrobin co-treated with the compound co-treated with Chlorpyrifos co-treated with Glyphosate co-treated with imidacloprid co-treated with Thiabendazole] results in decreased expression of GRINA mRNA (PMID 33854195)
- [azoxystrobin co-treated with the compound co-treated with Chlorpyrifos co-treated with Glyphosate co-treated with imidacloprid co-treated with Thiabendazole] results in decreased methylation of GSDMA gene (PMID 33854195)
- [azoxystrobin co-treated with the compound co-treated with Chlorpyrifos co-treated with Glyphosate co-treated with imidacloprid co-treated with Thiabendazole] results in decreased expression of GSTK1 mRNA (PMID 33854195)
- [azoxystrobin co-treated with the compound co-treated with Chlorpyrifos co-treated with Glyphosate co-treated with imidacloprid co-treated with Thiabendazole] results in decreased methylation of HAPSTR2 gene (PMID 33854195)
- [azoxystrobin co-treated with the compound co-treated with Chlorpyrifos co-treated with Glyphosate co-treated with imidacloprid co-treated with Thiabendazole] results in decreased expression of HARS1 mRNA (PMID 33854195)
- [azoxystrobin co-treated with the compound co-treated with Chlorpyrifos co-treated with Glyphosate co-treated with imidacloprid co-treated with Thiabendazole] results in decreased expression of HEBP1 mRNA (PMID 33854195)
- [azoxystrobin co-treated with the compound co-treated with Chlorpyrifos co-treated with Glyphosate co-treated with imidacloprid co-treated with Thiabendazole] results in increased expression of HES1 mRNA (PMID 33854195)
- [azoxystrobin co-treated with the compound co-treated with Chlorpyrifos co-treated with Glyphosate co-treated with imidacloprid co-treated with Thiabendazole] results in decreased expression of HS3ST3B1 mRNA (PMID 33854195)
- [azoxystrobin co-treated with the compound co-treated with Chlorpyrifos co-treated with Glyphosate co-treated with imidacloprid co-treated with Thiabendazole] results in decreased expression of HSD11B2 mRNA (PMID 33854195)
- [azoxystrobin co-treated with the compound co-treated with Chlorpyrifos co-treated with Glyphosate co-treated with imidacloprid co-treated with Thiabendazole] results in decreased expression of HSD17B10 mRNA (PMID 33854195)
- [azoxystrobin co-treated with the compound co-treated with Chlorpyrifos co-treated with Glyphosate co-treated with imidacloprid co-treated with Thiabendazole] results in increased expression of HSD17B2 mRNA (PMID 33854195)
- [azoxystrobin co-treated with the compound co-treated with Chlorpyrifos co-treated with Glyphosate co-treated with imidacloprid co-treated with Thiabendazole] results in decreased expression of HSPA1B mRNA (PMID 33854195)
- [azoxystrobin co-treated with the compound co-treated with Chlorpyrifos co-treated with Glyphosate co-treated with imidacloprid co-treated with Thiabendazole] results in decreased expression of HSPBP1 mRNA (PMID 33854195)
- [azoxystrobin co-treated with the compound co-treated with Chlorpyrifos co-treated with Glyphosate co-treated with imidacloprid co-treated with Thiabendazole] results in increased expression of IER3 mRNA (PMID 33854195)
- [azoxystrobin co-treated with the compound co-treated with Chlorpyrifos co-treated with Glyphosate co-treated with imidacloprid co-treated with Thiabendazole] results in increased methylation of IFNA12L gene (PMID 33854195)
- [azoxystrobin co-treated with the compound co-treated with Chlorpyrifos co-treated with Glyphosate co-treated with imidacloprid co-treated with Thiabendazole] results in decreased expression of IGFBP1 mRNA (PMID 33854195)
- [azoxystrobin co-treated with the compound co-treated with Chlorpyrifos co-treated with Glyphosate co-treated with imidacloprid co-treated with Thiabendazole] results in increased methylation of IGKV2-112L2 gene (PMID 33854195)
- [azoxystrobin co-treated with the compound co-treated with Chlorpyrifos co-treated with Glyphosate co-treated with imidacloprid co-treated with Thiabendazole] results in increased expression of INPP5F mRNA (PMID 33854195)
- [azoxystrobin co-treated with the compound co-treated with Chlorpyrifos co-treated with Glyphosate co-treated with imidacloprid co-treated with Thiabendazole] results in increased expression of IQCB1 mRNA (PMID 33854195)
- [azoxystrobin co-treated with the compound co-treated with Chlorpyrifos co-treated with Glyphosate co-treated with imidacloprid co-treated with Thiabendazole] results in decreased expression of IRF2BP2 mRNA (PMID 33854195)
- [azoxystrobin co-treated with the compound co-treated with Chlorpyrifos co-treated with Glyphosate co-treated with imidacloprid co-treated with Thiabendazole] results in decreased expression of ITPRIP mRNA (PMID 33854195)
- [azoxystrobin co-treated with the compound co-treated with Chlorpyrifos co-treated with Glyphosate co-treated with imidacloprid co-treated with Thiabendazole] results in increased expression of JUNB mRNA (PMID 33854195)
- [azoxystrobin co-treated with the compound co-treated with Chlorpyrifos co-treated with Glyphosate co-treated with imidacloprid co-treated with Thiabendazole] results in increased methylation of KATNIP gene (PMID 33854195)
- [azoxystrobin co-treated with the compound co-treated with Chlorpyrifos co-treated with Glyphosate co-treated with imidacloprid co-treated with Thiabendazole] results in increased expression of KHDC4 mRNA (PMID 33854195)
- [azoxystrobin co-treated with the compound co-treated with Chlorpyrifos co-treated with Glyphosate co-treated with imidacloprid co-treated with Thiabendazole] results in increased expression of KLF10 mRNA (PMID 33854195)
- [azoxystrobin co-treated with the compound co-treated with Chlorpyrifos co-treated with Glyphosate co-treated with imidacloprid co-treated with Thiabendazole] results in decreased expression of KLF2 mRNA (PMID 33854195)
- [azoxystrobin co-treated with the compound co-treated with Chlorpyrifos co-treated with Glyphosate co-treated with imidacloprid co-treated with Thiabendazole] results in increased methylation of KLHL10 gene (PMID 33854195)
- [azoxystrobin co-treated with the compound co-treated with Chlorpyrifos co-treated with Glyphosate co-treated with imidacloprid co-treated with Thiabendazole] results in decreased expression of LGALSL mRNA (PMID 33854195)
- [azoxystrobin co-treated with the compound co-treated with Chlorpyrifos co-treated with Glyphosate co-treated with imidacloprid co-treated with Thiabendazole] results in decreased methylation of LHX2 gene (PMID 33854195)
- [azoxystrobin co-treated with the compound co-treated with Chlorpyrifos co-treated with Glyphosate co-treated with imidacloprid co-treated with Thiabendazole] results in increased expression of LILRB3 mRNA (PMID 33854195)
- [azoxystrobin co-treated with the compound co-treated with Chlorpyrifos co-treated with Glyphosate co-treated with imidacloprid co-treated with Thiabendazole] results in decreased expression of LITAF mRNA (PMID 33854195)
- [azoxystrobin co-treated with the compound co-treated with Chlorpyrifos co-treated with Glyphosate co-treated with imidacloprid co-treated with Thiabendazole] results in decreased expression of LNX2 mRNA (PMID 33854195)
- [azoxystrobin co-treated with the compound co-treated with Chlorpyrifos co-treated with Glyphosate co-treated with imidacloprid co-treated with Thiabendazole] results in increased methylation of LOXL3 gene (PMID 33854195)
- [azoxystrobin co-treated with the compound co-treated with Chlorpyrifos co-treated with Glyphosate co-treated with imidacloprid co-treated with Thiabendazole] results in increased methylation of LPCAT1 gene (PMID 33854195)
- [azoxystrobin co-treated with the compound co-treated with Chlorpyrifos co-treated with Glyphosate co-treated with imidacloprid co-treated with Thiabendazole] results in increased methylation of LPGAT1 gene (PMID 33854195)
- [azoxystrobin co-treated with the compound co-treated with Chlorpyrifos co-treated with Glyphosate co-treated with imidacloprid co-treated with Thiabendazole] results in increased expression of LPIN3 mRNA (PMID 33854195)
- [azoxystrobin co-treated with the compound co-treated with Chlorpyrifos co-treated with Glyphosate co-treated with imidacloprid co-treated with Thiabendazole] results in decreased expression of LTA4H mRNA (PMID 33854195)
- [azoxystrobin co-treated with the compound co-treated with Chlorpyrifos co-treated with Glyphosate co-treated with imidacloprid co-treated with Thiabendazole] results in increased methylation of LURAP1L gene (PMID 33854195)
- [azoxystrobin co-treated with the compound co-treated with Chlorpyrifos co-treated with Glyphosate co-treated with imidacloprid co-treated with Thiabendazole] results in decreased expression of MAPKAPK2 mRNA (PMID 33854195)
- [azoxystrobin co-treated with the compound co-treated with Chlorpyrifos co-treated with Glyphosate co-treated with imidacloprid co-treated with Thiabendazole] results in increased expression of MARF1 mRNA (PMID 33854195)
- [azoxystrobin co-treated with the compound co-treated with Chlorpyrifos co-treated with Glyphosate co-treated with imidacloprid co-treated with Thiabendazole] results in increased expression of MED12L mRNA (PMID 33854195)
- [azoxystrobin co-treated with the compound co-treated with Chlorpyrifos co-treated with Glyphosate co-treated with imidacloprid co-treated with Thiabendazole] results in increased expression of METTL14 mRNA (PMID 33854195)
- [azoxystrobin co-treated with the compound co-treated with Chlorpyrifos co-treated with Glyphosate co-treated with imidacloprid co-treated with Thiabendazole] results in increased methylation of MFAP5 gene (PMID 33854195)
- [azoxystrobin co-treated with the compound co-treated with Chlorpyrifos co-treated with Glyphosate co-treated with imidacloprid co-treated with Thiabendazole] results in decreased expression of MIF mRNA (PMID 33854195)
- [azoxystrobin co-treated with the compound co-treated with Chlorpyrifos co-treated with Glyphosate co-treated with imidacloprid co-treated with Thiabendazole] results in decreased expression of MIR122 mRNA (PMID 34626815)
- [azoxystrobin co-treated with the compound co-treated with Chlorpyrifos co-treated with Glyphosate co-treated with imidacloprid co-treated with Thiabendazole] results in decreased expression of MIR130A mRNA (PMID 34626815)
- [azoxystrobin co-treated with the compound co-treated with Chlorpyrifos co-treated with Glyphosate co-treated with imidacloprid co-treated with Thiabendazole] results in increased expression of MIR146A mRNA (PMID 34626815)
- [azoxystrobin co-treated with the compound co-treated with Chlorpyrifos co-treated with Glyphosate co-treated with imidacloprid co-treated with Thiabendazole] results in decreased expression of MIR193 mRNA (PMID 34626815)
- [azoxystrobin co-treated with the compound co-treated with Chlorpyrifos co-treated with Glyphosate co-treated with imidacloprid co-treated with Thiabendazole] results in decreased expression of MIR22 mRNA (PMID 34626815)
- [azoxystrobin co-treated with the compound co-treated with Chlorpyrifos co-treated with Glyphosate co-treated with imidacloprid co-treated with Thiabendazole] results in decreased expression of MIR32 mRNA (PMID 34626815)
- [azoxystrobin co-treated with the compound co-treated with Chlorpyrifos co-treated with Glyphosate co-treated with imidacloprid co-treated with Thiabendazole] results in decreased expression of MIR33 mRNA (PMID 34626815)
- [azoxystrobin co-treated with the compound co-treated with Chlorpyrifos co-treated with Glyphosate co-treated with imidacloprid co-treated with Thiabendazole] results in increased expression of MIR486 mRNA (PMID 34626815)
- [azoxystrobin co-treated with the compound co-treated with Chlorpyrifos co-treated with Glyphosate co-treated with imidacloprid co-treated with Thiabendazole] results in decreased expression of MLYCD mRNA (PMID 33854195)
- [azoxystrobin co-treated with the compound co-treated with Chlorpyrifos co-treated with Glyphosate co-treated with imidacloprid co-treated with Thiabendazole] results in decreased expression of MOCS2 mRNA (PMID 33854195)
- [azoxystrobin co-treated with the compound co-treated with Chlorpyrifos co-treated with Glyphosate co-treated with imidacloprid co-treated with Thiabendazole] results in increased expression of MORC3 mRNA (PMID 33854195)
- [azoxystrobin co-treated with the compound co-treated with Chlorpyrifos co-treated with Glyphosate co-treated with imidacloprid co-treated with Thiabendazole] results in increased expression of MRGBP mRNA (PMID 33854195)
- [azoxystrobin co-treated with the compound co-treated with Chlorpyrifos co-treated with Glyphosate co-treated with imidacloprid co-treated with Thiabendazole] results in increased expression of MRNIP mRNA (PMID 33854195)
- [azoxystrobin co-treated with the compound co-treated with Chlorpyrifos co-treated with Glyphosate co-treated with imidacloprid co-treated with Thiabendazole] results in decreased expression of MRPL44 mRNA (PMID 33854195)
- [azoxystrobin co-treated with the compound co-treated with Chlorpyrifos co-treated with Glyphosate co-treated with imidacloprid co-treated with Thiabendazole] results in decreased expression of MRPS18B mRNA (PMID 33854195)
- [azoxystrobin co-treated with the compound co-treated with Chlorpyrifos co-treated with Glyphosate co-treated with imidacloprid co-treated with Thiabendazole] results in decreased expression of MTARC1 mRNA (PMID 33854195)
- [azoxystrobin co-treated with the compound co-treated with Chlorpyrifos co-treated with Glyphosate co-treated with imidacloprid co-treated with Thiabendazole] results in decreased expression of MYO10 mRNA (PMID 33854195)
- [azoxystrobin co-treated with the compound co-treated with Chlorpyrifos co-treated with Glyphosate co-treated with imidacloprid co-treated with Thiabendazole] results in increased expression of N4BP2L2 mRNA (PMID 33854195)
- [azoxystrobin co-treated with the compound co-treated with Chlorpyrifos co-treated with Glyphosate co-treated with imidacloprid co-treated with Thiabendazole] results in increased expression of NAE1 mRNA (PMID 33854195)
- [azoxystrobin co-treated with the compound co-treated with Chlorpyrifos co-treated with Glyphosate co-treated with imidacloprid co-treated with Thiabendazole] results in increased methylation of NDUFB11 gene (PMID 33854195)
- [azoxystrobin co-treated with the compound co-treated with Chlorpyrifos co-treated with Glyphosate co-treated with imidacloprid co-treated with Thiabendazole] results in increased expression of NFE2 mRNA (PMID 33854195)
- [azoxystrobin co-treated with the compound co-treated with Chlorpyrifos co-treated with Glyphosate co-treated with imidacloprid co-treated with Thiabendazole] results in decreased expression of NFIL3 mRNA (PMID 33854195)
- [azoxystrobin co-treated with the compound co-treated with Chlorpyrifos co-treated with Glyphosate co-treated with imidacloprid co-treated with Thiabendazole] results in increased expression of NR0B2 mRNA (PMID 33854195)
- [azoxystrobin co-treated with the compound co-treated with Chlorpyrifos co-treated with Glyphosate co-treated with imidacloprid co-treated with Thiabendazole] results in increased expression of NR1D1 mRNA (PMID 33854195)
- [azoxystrobin co-treated with the compound co-treated with Chlorpyrifos co-treated with Glyphosate co-treated with imidacloprid co-treated with Thiabendazole] results in increased expression of NR1D2 mRNA (PMID 33854195)
- [azoxystrobin co-treated with the compound co-treated with Chlorpyrifos co-treated with Glyphosate co-treated with imidacloprid co-treated with Thiabendazole] results in decreased expression of NUCKS1 mRNA (PMID 33854195)
- [azoxystrobin co-treated with the compound co-treated with Chlorpyrifos co-treated with Glyphosate co-treated with imidacloprid co-treated with Thiabendazole] results in increased methylation of OLR943 gene (PMID 33854195)
- [azoxystrobin co-treated with the compound co-treated with Chlorpyrifos co-treated with Glyphosate co-treated with imidacloprid co-treated with Thiabendazole] results in decreased expression of OPLAH mRNA (PMID 33854195)
- [azoxystrobin co-treated with the compound co-treated with Chlorpyrifos co-treated with Glyphosate co-treated with imidacloprid co-treated with Thiabendazole] results in decreased methylation of ORAI3 gene (PMID 33854195)
- [azoxystrobin co-treated with the compound co-treated with Chlorpyrifos co-treated with Glyphosate co-treated with imidacloprid co-treated with Thiabendazole] results in decreased methylation of PABIR1 gene (PMID 33854195)
- [azoxystrobin co-treated with the compound co-treated with Chlorpyrifos co-treated with Glyphosate co-treated with imidacloprid co-treated with Thiabendazole] results in increased methylation of PARPBP gene (PMID 33854195)
- [azoxystrobin co-treated with the compound co-treated with Chlorpyrifos co-treated with Glyphosate co-treated with imidacloprid co-treated with Thiabendazole] results in decreased expression of PDLIM1 mRNA (PMID 33854195)
- [azoxystrobin co-treated with the compound co-treated with Chlorpyrifos co-treated with Glyphosate co-treated with imidacloprid co-treated with Thiabendazole] results in increased expression of PDP1 mRNA (PMID 33854195)
- [azoxystrobin co-treated with the compound co-treated with Chlorpyrifos co-treated with Glyphosate co-treated with imidacloprid co-treated with Thiabendazole] results in decreased methylation of PDZD2 gene (PMID 33854195)
- [azoxystrobin co-treated with the compound co-treated with Chlorpyrifos co-treated with Glyphosate co-treated with imidacloprid co-treated with Thiabendazole] results in decreased expression of PER1 mRNA (PMID 33854195)
- [azoxystrobin co-treated with the compound co-treated with Chlorpyrifos co-treated with Glyphosate co-treated with imidacloprid co-treated with Thiabendazole] results in increased expression of PER3 mRNA (PMID 33854195)
- [azoxystrobin co-treated with the compound co-treated with Chlorpyrifos co-treated with Glyphosate co-treated with imidacloprid co-treated with Thiabendazole] results in decreased expression of PGK1 mRNA (PMID 33854195)
- [azoxystrobin co-treated with the compound co-treated with Chlorpyrifos co-treated with Glyphosate co-treated with imidacloprid co-treated with Thiabendazole] results in increased expression of PIAS3 mRNA (PMID 33854195)
- [azoxystrobin co-treated with the compound co-treated with Chlorpyrifos co-treated with Glyphosate co-treated with imidacloprid co-treated with Thiabendazole] results in increased expression of PIP4P1 mRNA (PMID 33854195)
- [azoxystrobin co-treated with the compound co-treated with Chlorpyrifos co-treated with Glyphosate co-treated with imidacloprid co-treated with Thiabendazole] results in increased expression of PLEKHG5 mRNA (PMID 33854195)
- [azoxystrobin co-treated with the compound co-treated with Chlorpyrifos co-treated with Glyphosate co-treated with imidacloprid co-treated with Thiabendazole] results in increased expression of PLK2 mRNA (PMID 33854195)
- [azoxystrobin co-treated with the compound co-treated with Chlorpyrifos co-treated with Glyphosate co-treated with imidacloprid co-treated with Thiabendazole] results in decreased methylation of PLPP4 gene (PMID 33854195)
- [azoxystrobin co-treated with the compound co-treated with Chlorpyrifos co-treated with Glyphosate co-treated with imidacloprid co-treated with Thiabendazole] results in decreased expression of PMVK mRNA (PMID 33854195)
- [azoxystrobin co-treated with the compound co-treated with Chlorpyrifos co-treated with Glyphosate co-treated with imidacloprid co-treated with Thiabendazole] results in decreased expression of PNKD mRNA (PMID 33854195)
- [azoxystrobin co-treated with the compound co-treated with Chlorpyrifos co-treated with Glyphosate co-treated with imidacloprid co-treated with Thiabendazole] results in decreased expression of PNRC1 mRNA (PMID 33854195)
- [azoxystrobin co-treated with the compound co-treated with Chlorpyrifos co-treated with Glyphosate co-treated with imidacloprid co-treated with Thiabendazole] results in decreased methylation of POR gene (PMID 33854195)
- [azoxystrobin co-treated with the compound co-treated with Chlorpyrifos co-treated with Glyphosate co-treated with imidacloprid co-treated with Thiabendazole] results in decreased expression of PPARD mRNA (PMID 33854195)
- [azoxystrobin co-treated with the compound co-treated with Chlorpyrifos co-treated with Glyphosate co-treated with imidacloprid co-treated with Thiabendazole] results in increased expression of PRDM15 mRNA (PMID 33854195)
- [azoxystrobin co-treated with the compound co-treated with Chlorpyrifos co-treated with Glyphosate co-treated with imidacloprid co-treated with Thiabendazole] results in decreased expression of PRELID2 mRNA (PMID 33854195)
- [azoxystrobin co-treated with the compound co-treated with Chlorpyrifos co-treated with Glyphosate co-treated with imidacloprid co-treated with Thiabendazole] results in decreased expression of PRELP mRNA (PMID 33854195)
- [azoxystrobin co-treated with the compound co-treated with Chlorpyrifos co-treated with Glyphosate co-treated with imidacloprid co-treated with Thiabendazole] results in decreased expression of PROSER2 mRNA (PMID 33854195)
- [azoxystrobin co-treated with the compound co-treated with Chlorpyrifos co-treated with Glyphosate co-treated with imidacloprid co-treated with Thiabendazole] results in increased expression of PRPF39 mRNA (PMID 33854195)

Compound: 2-chloro-N-(4-chlorobiphenyl-2-yl)nicotinamide (MeSH C550088)
